Ortholog: cytochrome P450 monooxygenase
KEGG ortholog K16390
Symbol: amphL, nysL, pimD

## Pathways
  Type I polyketide structures (map01052)

## Functional classification
  KEGG Orthology (KO) > Brite Hierarchies > Protein families: metabolism > Polyketide biosynthesis proteins
  Polyketide biosynthesis proteins > Polyketide tailoring proteins > Oxygenase

## References
  Caffrey P et al. Amphotericin biosynthesis in Streptomyces nodosus: deductions from analysis of polyketide synthase and late genes. Chem Biol 8:713-23 (2001) PMID:11451671 [amphL]
  Brautaset T et al. Biosynthesis of the polyene antifungal antibiotic nystatin in Streptomyces noursei ATCC 11455: analysis of the gene cluster and deduction of the biosynthetic pathway. Chem Biol 7:395-403 (2000) PMID:10873841 [nysL]
  Aparicio JF et al. A complex multienzyme system encoded by five polyketide synthase genes is involved in the biosynthesis of the 26-membered polyene macrolide pimaricin in Streptomyces natalensis. Chem Biol 7:895-905 (2000) PMID:11094342 [pimD]
